S-adenosyl-L-methionine biosynthesis in Synechococcus sp. (strain CC9605)

Class: Amino-acid biosynthesis

Sub-pathway: S-adenosyl-L-methionine from L-methionine
Step 1 of 1: S-adenosylmethionine synthase, gene metK (Syncc9605_0466), UniProt Q3AME2, EC 2.5.1.6
  L-methionine + ATP + H2O = S-adenosyl-L-methionine + phosphate + diphosphate [RHEA:21080]
  Cofactors: Mg(2+), K(+)
  Location: Cytoplasm
  Function: Catalyzes the formation of S-adenosylmethionine (AdoMet) from methionine and ATP. The overall synthetic reaction is composed of two sequential steps, AdoMet formation and the subsequent tripolyphosphate hydrolysis which occurs prior to release of AdoMet from the enzyme.
  Evidence for the pathway: by sequence model
